Candidate Homo sapiens genes, from OCR of the figure and alias matching: TLR9, IL33, ST2, MYD88, IRAK1, TRAF6, IRF1, GATA3, FOXP3

Caption: ST2/IL-33 signaling pathway. IL-33 either binds to the ST2/IL-1 receptor accessory protein (IL-1RAP) heterodimer, recruiting MyD88 to its intracellular domain, or the sST2 decoy receptor, which does not signal. MyD88 binding recruits IL-1R-associated kinase (IRAK) and TRAF6, leading to either the NF-κB or AP-1 pathway being activated. NF-κB and AP-1 activations promote inflammatory cytokine expressions. On regulatory T cells (Tregs), ST2/IL-33 signaling has been shown to promote Foxp3 and GATA3 expressions, while also promoting Treg function and expansion through enhancing TGF-β1-mediated differentiation though a p38-dependent mechanism. It has recently been shown that IFN regulatory factor (IRF) 1, which can be activated through MyD88 signaling, can inhibit Tregs by binding to the Foxp3 promoter and preventing Foxp3 transcription.
Paper: The ST2/IL-33 Axis in Immune Cells during Inflammatory Diseases. Brad Griesenauer, et al. Front Immunol. 2017;8:475. PMC5402045, Figure 2
Pathway figure: ST2/IL-33 signaling pathway
